FOXD4L4 (Homo sapiens): relations recorded in Comparative Toxicogenomics Database

FOXD4L4 is affected by aristolochic acid A [PMID 33212167]; atrazine [PMID 22378314]; diazinon [PMID 22964155].